Regulator: TRIM33 (tripartite motif containing 33)
Species: Homo sapiens
Database: CollecTRI2
Regulator class: candidate transcription cofactor
Content: signed links from curated resources and from text mining of abstracts (ExTRI2); counts in brackets are statements of an increase or a decrease

Activated targets (8):
- BCL2L11 (BCL2 like 11): ExTRI2; PMID 25919951
- CDH1 (cadherin 1): ExTRI2; PMID 35929141
- MIXL1 (Mix paired-like homeobox): ExTRI2; PMID 28844090, 22196728
- IL17A (interleukin 17A): ExTRI2; PMID 29930104
- IL1B (interleukin 1 beta): ExTRI2; PMID 36096861
- VMP1 (vacuole membrane protein 1): ExTRI2; PMID 35169128
- GPX1 (glutathione peroxidase 1): ExTRI2; PMID 27286733
- MMP13 (matrix metallopeptidase 13): ExTRI2; PMID 25523394

Repressed targets (30):
- ACTA1 (actin alpha 1, skeletal muscle): ExTRI2; PMID 32267915
- ATP1B3 (ATPase Na+/K+ transporting subunit beta 3): ExTRI2; PMID 31331374
- CASP1 (caspase 1): ExTRI2; PMID 33147208
- CCK (cholecystokinin): ExTRI2 (0 up, 3 down); PMID 31811178
- CCND1 (cyclin D1): ExTRI2; PMID 32908919
- CDH2 (cadherin 2): ExTRI2; PMID 35929141
- CDKN1A (cyclin dependent kinase inhibitor 1A): ExTRI2; PMID 24954480
- CDKN2B (cyclin dependent kinase inhibitor 2B): ExTRI2; PMID 24954480
- CTNNB1 (catenin beta 1): ExTRI2 (2 up, 4 down); PMID 32908919, 32803659, 35636393, 25639486, 35697802, 28844090
- CXCR4 (C-X-C motif chemokine receptor 4): ExTRI2; PMID 24954480
- EGFR (epidermal growth factor receptor): ExTRI2; PMID 37482091
- FOXO3 (forkhead box O3): ExTRI2; PMID 34101965
- GLS (glutaminase): ExTRI2; PMID 37859625
- IFNB1 (interferon beta 1): ExTRI2 (0 up, 6 down); PMID 26592194, 34043263, 33147208, 27974684
- IL10 (interleukin 10): ExTRI2 (0 up, 2 down); PMID 29930104
- IL6 (interleukin 6): ExTRI2 (1 up, 1 down); PMID 36096861, 36261009
- MMP1 (matrix metallopeptidase 1): ExTRI2; PMID 24954480
- MYC (MYC proto-oncogene, bHLH transcription factor): ExTRI2 (0 up, 4 down); PMID 27432991, 32908919, 24954480, 37859625
- MYH6 (myosin heavy chain 6): ExTRI2; PMID 25186009
- MYOG (myogenin): ExTRI2; PMID 25186009
- NODAL (nodal growth differentiation factor): ExTRI2; PMID 20573697
- SERPINE1 (serpin family E member 1): ExTRI2; PMID 21597466
- SLC1A5 (solute carrier family 1 member 5): ExTRI2; PMID 37859625
- SMAD3 (SMAD family member 3): ExTRI2 (0 up, 2 down); PMID 35333698, 34719542
- SMAD4 (SMAD family member 4): ExTRI2 (0 up, 6 down); PMID 23788427, 35636393, 24959375, 21597466, 35333698, 21726812, 15820681
- SPI1 (Spi-1 proto-oncogene): ExTRI2; PMID 21474105
- STRA6 (signaling receptor and transporter of retinol STRA6): ExTRI2; PMID 33407858
- TAL1 (TAL bHLH transcription factor 1, erythroid differentiation factor): ExTRI2; PMID 21474105
- TGFB1 (transforming growth factor beta 1): ExTRI2 (0 up, 3 down); PMID 23154409, 32184320, 23788427
- VIM (vimentin): ExTRI2; PMID 35929141

Targets with no sign in the literature, given a negative sign by the database's default rules (14):
- ENOX2 (ecto-NOX disulfide-thiol exchanger 2): ExTRI2; PMID 16823496
- GSC (goosecoid homeobox): ExTRI2; PMID 22196728
- RIGI (RNA sensor RIG-I): ExTRI2; PMID 34043263
- TRIM24 (tripartite motif containing 24): ExTRI2; PMID 29149307
- CD38 (CD38 molecule): ExTRI2; PMID 8258350
- VEGFA (vascular endothelial growth factor A): ExTRI2; PMID 34043263
- TGFBR1 (transforming growth factor beta receptor 1): ExTRI2; PMID 25002492
- IL12RB2 (interleukin 12 receptor subunit beta 2): ExTRI2; PMID 34043263
- PAX7 (paired box 7): ExTRI2; PMID 31811178
- CCL5 (C-C motif chemokine ligand 5): ExTRI2; PMID 34043263
- SKIL (SKI like proto-oncogene): ExTRI2; PMID 32770107
- HACD4 (3-hydroxyacyl-CoA dehydratase 4): ExTRI2; PMID 33147208
- NOLC1 (nucleolar and coiled-body phosphoprotein 1): ExTRI2; PMID 11736647
- CD84 (CD84 molecule): ExTRI2; PMID 34043263
